6 reactions in ModelSEED biochemistry, ordered through shared intermediates.

1. rxn03820 | dTDP-D-desosamine:3-O-mycarosylerythronolide-B 5-O-beta-D-desosaminyltransferase | 3-O-Mycarosylerythronolide B + dTDP-alpha-D-desosamine <=> H+ + dTDP + Erythromycin D | EC 2.4.1.278; dG'0 -4.8 +/- 0.7 kcal/mol (eQuilibrator)
2. rxn03819 | dTDP-L-mycarose:erythronolide-B 3-O-alpha-mycarosyltransferase | H+ + dTDP + 3-O-Mycarosylerythronolide B <=> dTDP-beta-L-mycarose + Erythronolide B | EC 2.4.1.-, 2.4.1.328; dG'0 4.0 +/- 0.7 kcal/mol (eQuilibrator)
3. rxn14196 | propanoyl-CoA:(2S)-methylmalonyl-CoA malonyltransferase (cyclizing) | 6 NADPH + 12 H+ + Propionyl-CoA + 6 Methylmalonyl-CoA => H2O + 6 NADP + 7 CoA + 6 CO2 + 6-Deoxyerythronolide B | EC 2.3.1.94
4. rxn23248 | 6-deoxyerythronolide B monooxygenase | NADPH + O2 + H+ + 6-Deoxyerythronolide B => H2O + NADP + Erythronolide B | EC 1.14.13.-, 1.14.13.188
5. rxn14350 | propanoyl-CoA:(2S)-methylmalonyl-CoA malonyltransferase (cyclizing) | 6 NADPH + 12 H+ + Propionyl-CoA + 6 D-methylmalonyl-CoA => H2O + 6 NADP + 7 CoA + 6 CO2 + 6-Deoxyerythronolide B | EC 2.3.1.94
6. rxn48550 | unnamed reaction | O2 + 2 H+ + 6-Deoxyerythronolide B + 2 Reduced-ferredoxins <=> H2O + Erythronolide B + 2 Oxidized-ferredoxins | EC 1.14.15.35

These steps belong to the MetaCyc pathway erythromycin D biosynthesis.
Classes: Macrolide Antibiotic Biosynthesis; Antibiotic Biosynthesis; Secondary Metabolite Biosynthesis
Contained in: superpathway of erythromycin biosynthesis (without sugar biosynthesis); superpathway of erythromycin biosynthesis; superpathway of megalomicin A biosynthesis